BMS-986122
Type: synthetic organic

Targets:
- μ receptor [OPRM1] (allosteric modulator, positive; pKB 5.3; human; PMID 23754417)
- μ receptor [OPRM1] (allosteric modulator, positive; pEC50 5.5; human; PMID 23754417)